Results of pathway prediction and network modeling showing interactions between genes containing SNPs associated with risk for breast cancer and genes involved in the Notch signaling and other biological pathways
Associating GWAS Information with the Notch Signaling Pathway Using Transcription Profiling. Chindo Hicks, et al. Cancer Inform. 2011;10:93-108. PMC3091413, F7

Results of pathway prediction and network modeling showing interactions between genes containing SNPs associated with risk for breast cancer and genes involved in the Notch signaling and other biological pathways. The results are based on genes containing SNPs with the largest effect size (P < 10−5). Nodes represent genes and vertices represent interactions. The color code denotes the biological process in which the genes are involved as defined in . The color codes in the vertices indicate the experimental techniques or a combination thereof used to confirm the relationship between the genes as determined by the experiments reported in the literature. Candidate genes containing SNPs associated with risk for breast cancer are shown in red, genes involved in the Notch signaling pathway are shown in blue and novel genes are shown in black.

Possible Homo sapiens genes, matched automatically to the figure's text: DLL1, NOTCH2, XRCC6, CCNE1, NOTCH3, HEY2, VEGFB, NRP1, MAP3K1, NUMB, PSEN1, IKBKB, DLK2, CDKN1B, JAG2, HIPK2, FBXW7, JAG1, FKBP5, MYBL2, SKP2, YWHAE, CUL1, CDKN1C, PLSCR1, TGFB1, CASP2, PTEN, ITCH, AR, MVP, TRAF2, CKS1B, RBL2, PTK2, VTN, VEGFA, HDAC1, UBE2I, RAD51, RBL1, MAPK8, E2F1, BRCA1, MAPK1, GPS2, GSK3B, HSPA4, RALBP1, SMARCA4, CASP3, TBP, CDK2, CCNA2, CASP9, UBC, CDK7, CASP7, TDG, CDK9, XIAP, CFLAR, EP300, MTA1, FGFR2, CCNH, CREBBP, BAG1, CHD3, GTF2H1, STUB1
Possible Mus musculus genes, matched automatically to the figure's text: Dll1, Notch2, Xrcc6, Ccne1, Notch3, Hey2, Vegfb, Nrp1, Map3k1, Numb, Psen1, Ikbkb, Dlk2, Cdkn1b, Jag2, Hipk2, Fbxw7, Jag1, Fkbp5, Mybl2, Skp2, Ywhae, Cul1, Cdkn1c, Plscr1, Tgfb1, Casp2, Pten, Itch, Ar, Mvp, Traf2, Cks1b, Rbl2, Ptk2, Vtn, Vegfa, Hdac1, Ube2i, Rad51, Rbl1, Mapk8, E2f1, Brca1, Mapk1, Gps2, Gsk3b, Hspa4, Ralbp1, Smarca4, Casp3, Tbp, Cdk2, Ccna2, Casp9, Ubc, Cdk7, Casp7, Tdg, Cdk9, Xiap, Cflar, Ep300, Mta1, Fgfr2, Ccnh, Crebbp, Bag1, Chd3, Gtf2h1, Stub1
